Reaction: glycine (MNXM29) [side 1] + D-serine (MNXM694) [side 2] = glycine (MNXM29) [side 2] + D-serine (MNXM694) [side 1]
Mass and charge balanced. Transport between compartments.

The same reaction in each source database:
- BiGG: D-Serine [cytosol] + Glycine [extracellular] = Glycine [cytosol] + D-Serine [extracellular]
- VMH: Glycine [cytosol] + D-serine [extracellular] => Glycine [extracellular] + D-serine [cytosol]

Names: D-Serine/Glycine reversible exchange

Source identifiers: BiGG SERDGLYexR, VMH SERDGLYexR
MetaNetX MNXR104337
